Organism: Pseudomonas aeruginosa PAO1
Location: Cytoplasmic Membrane
General function: dephosphorylation, protein dephosphorylation
Specific function: phosphatase activity, catalytic activity, protein tyrosine/serine/threonine phosphatase activity

Gene Ontology:
Component: membrane
Function: phosphatase activity; catalytic activity; protein tyrosine/serine/threonine phosphatase activity
Process: dephosphorylation; protein dephosphorylation

Protein: conserved hypothetical protein (PA2539); also called ynbD